Caption: EDDY identifies significant pathways from RNA expression and compound-response categorization of cancer cell lines. Graphical analysis of output networks (edge color indicating condition) identifies important genes, termed mediators. Mining knowledge bases yields evidence networks for compound-mediator pairings (edge color here indicating evidence type).
Paper: DIFFERENTIAL PATHWAY DEPENDENCY DISCOVERY ASSOCIATED WITH DRUG RESPONSE ACROSS CANCER CELL LINES . GIL SPEYER, et al. Pac Symp Biocomput. ;22:497-508. PMC5180601, F2
Pathway figure: DIFFERENTIAL PATHWAY DEPENDENCY DISCOVERY ASSOCIATED WITH DRUG RESPONSE ACROSS CANCER CELL LINES
